Reaction: 15-cis-phytoene:acceptor oxidoreductase (lycopene-forming)
KEGG reaction R09716

## Equation
15-cis-Phytoene + 4 Acceptor <=> Lycopene + 4 Reduced acceptor

## Compounds
Acceptor (C00028)
Reduced acceptor (C00030)
15-cis-Phytoene (C05421, C40H64)
Lycopene (C05432, C40H56)

## Substrate-product pairs
15-cis-Phytoene / Lycopene (RC02625)

## Enzymes
phytoene desaturase (lycopene-forming) (EC 1.3.99.31)

## Comment
4-step reaction (see R09692+R04787+R04798+R04800)

## Cross-references
RHEA: 15588
